# ECHDC3
Organism: Homo sapiens
Identifier: Q96DC8
Protein name: Enoyl-CoA hydratase domain-containing protein 3, mitochondrial

Regulation collected from pathway and interaction resources:
1. FOXP3 (Forkhead box protein P3) regulates transcription of ECHDC3 [HTRIdb; PMID 20554955]

Intercellular roles and location: intracellular